Type: protein
Organism: Homo sapiens

Curated causal relations that act on it:
1. ANKRD28 (Serine/threonine-protein phosphatase 6 regulatory ankyrin repeat subunit A) up-regulates the activity of [this protein] by binding.
  Evidence (PMID 17023142; in vitro): Phosphatase Interactor Targeting K protein (PITK) was previously identified as a novel PP1 targeting subunit implicated in modulating the phosphorylation of the transcriptional regulator heterogeneous nuclear ribonucleoprotein K (hnRNP K)
2. CDCA2 (Cell division cycle-associated protein 2) up-regulates the activity of [this protein] by binding.
  Evidence (PMID 32938714; Homo sapiens, HeLa cell; done): This result demonstrates that the three sites of Repo-Man (Ser-543, Ser-977, and Ser-981) are phosphorylated by Aurora B in early mitosis. We uncover that PP1γ is recruited to mitotic chromosomes by its regulatory subunit Repo-Man in the absence of Aurora B activity and that Aurora B regulates dissociation of PP1γ by phosphorylating and disrupting PP1γ-Repo-Man interactions on chromatin.
3. PPP1R15A (Protein phosphatase 1 regulatory subunit 15A) up-regulates the activity of [this protein] by binding.
  Evidence (PMID 27629041; Homo sapiens): Dephosphorylation of eIF2α is central to ISR signal termination to restore protein synthesis and normal cell functioning 15. It is mediated by protein phosphatase 1 (PP1) complex that recruits a PP1 catalytic subunit (PP1c) and one of the two regulatory subunits. In mammals, phosphatase activity is regulated by either PPP1R15A (also known as growth arrest and DNA damage‐inducible protein, GADD34), which is induced as part of the ISR. the GADD34–PP1 complex acts as an important negative feedback loop to restore protein synthesis once the ER stress has been resolved, and as such aids in cell survival
4. PPP1R15A (Protein phosphatase 1 regulatory subunit 15A) up-regulates [this protein] by binding.
  Evidence (PMID 14718519; Homo sapiens): We found smad7 interacts with growth arrest and dna damage protein, gadd34, a regulatory subunit of the protein phosphatase 1 (pp1) holoenzyme, which subsequently recruits catalytic subunit of pp1 (pp1c) to dephosphorylate tbetari.
5. PPP1R15A (Protein phosphatase 1 regulatory subunit 15A) up-regulates [this protein] by relocalization.
  Evidence (PMID 14718519; Homo sapiens): We found smad7 interacts with growth arrest and dna damage protein, gadd34, a regulatory subunit of the protein phosphatase 1 (pp1) holoenzyme, which subsequently recruits catalytic subunit of pp1 (pp1c) to dephosphorylate t?RI.
6. PPP1R1B (Protein phosphatase 1 regulatory subunit 1B) down-regulates the activity of [this protein] by binding.
  Evidence (PMID 10604473; Homo sapiens, neuron): DARPP-32 (dopamine and cyclic AMP-regulated phospho-protein, relative molecular mass 32,000) is converted into an inhibitor of protein phosphatase 1 when it is phosphorylated by protein kinase A (PKA) at threonine 34.
7. NEK2 (Serine/threonine-protein kinase Nek2) down-regulates [this protein] by phosphorylation at Thr318 (TPPRGMItKQAKK), Thr307 (EKKKPNAtRPVTPPR).
  Evidence (PMID 10880350; Homo sapiens): Pp1 is a substrate for nek2 and phosphorylation of pp1gamma(1) on two c-terminal sites reduces its phosphatase activity.
  Evidence (PMID 10880350; Homo sapiens): Pp1 is a substrate for nek2 and phosphorylation of pp1gamma(1) on two c-terminal sites reduces its phosphatase activity. / threonine-307 and -318 appear to be equally well phosphorylated by nek2

Regulated entity: PPP1CC
Identifier: P36873
Protein name: Serine/threonine-protein phosphatase PP1-gamma catalytic subunit